EC 3.2.1.1: alpha-amylase (BRENDA) (part 9 of 48)

Substrates and products (continued):
- soluble starch + H2O -> ?; Vibrio sp., Geobacillus thermodenitrificans, Geobacillus thermodenitrificans HRO10, Geobacillus thermoleovorans, Geobacillus thermoleovorans NP54, Hyphopichia burtonii, Halalkalibacterium halodurans, Halalkalibacterium halodurans 38C-2-1, Alkalimonas amylolytica, Geobacillus stearothermophilus, Geobacillus stearothermophilus JT2, Bacillus sp. KR-8104, Bacillus amyloliquefaciens, Aspergillus niger, Apis mellifera, Pyrococcus furiosus, Bacillus sp. (in: Bacteria), Bacillus sp. (in: Bacteria) TS-23, Saitozyma flava, Saccharomycopsis fibuligera, Streptomyces fragilis, Streptomyces fragilis DA7-7, Bacillus amyloliquefaciens BH072, Bacillus cereus, uncultured bacterium, Lasiodiplodia theobromae, Aspergillus flavus [Najafi 2005a, Ezeji 2006, Uma Maheswar Rao 2007, Takeuchi 2006, Murakami 2007, Wang 2006, Al-Qodah 2006, Alikhajeh 2007, Lee 2006a, Toledo 2007, Babacan 2007, Wang 2007, Lin 2006b, Galdino 2011, Chi 2010, Hostinova 2010, Nithya 2017, Du 2018, Homaei 2016, Yang 2016, Adejuwon 2011, Adejuvon 2018]
- soluble starch + H2O -> ? (0.5% starch solution); Geobacillus sp. K1C [Sudan 2018]
- soluble starch + H2O -> ? (1% w/v starch solution); Anoxybacillus sp. GXS-BL [Liao 2019]
- soluble starch + H2O -> ? (79% of the activity with amylose; product: at the initial stage of the reaction, maltose and maltotriose are formed, then the amount of maltose increases with time); Haloarcula japonica [Onodera 2013]
- soluble starch + H2O -> ? (97.5% hydrolysis of soluble starch by soluble enzyme, 92.2% hydrolysis of soluble starch by the enzyme immobilized in calcium alginate breads); Aspergillus sclerotiorum [Yagar 2008]
- soluble starch + H2O -> ? (alpha-amylase PA); Bacillus licheniformis, Bacillus licheniformis IFO12196 [Lee 2006b]
- soluble starch + H2O -> ? (best substrate, 0.5% starch solution); Aspergillus oryzae, Aspergillus oryzae IFO-30103 [Bhanja Dey 2015]
- soluble starch + H2O -> ? (liquefying enzyme. The main products of polysaccharide hydrolysis are G2 to G7. A small amount of G1 is formed after long hydrolysis periods. The enzyme A hydrolyzes long-chain oligosaccharides faster than shorter chain oligosaccharides); Pyrococcus furiosus [Dong 1997]
- soluble starch + H2O -> ? (maltose, maltotriose, and maltotetraose are the major products from starch hydrolysis but prolonged reaction leads to the production of glucose, maltose, and maltotriose); Fusicoccum sp., Fusicoccum sp. BCC4124 [Champreda 2007]
- soluble starch + H2O -> ? (pH 5.0, 95°C; product: varying amounts of maltooligosaccharides, depending on reaction time); Thermococcus sp., Thermococcus sp. HJ21 [Wang 2008]
- soluble starch + H2O -> ? (the enzyme hydrolyzes 69% of the wheat starch after a 2 h incubation at 70°C in an aqueous/hexadecane two-phase system. The main hydrolysis products are maltose, maltotriose, maltotetraose, maltopentaose, and maltohexaose showing that the amylase cleaves the internal alpha-1,4 linkages and indicating that the enzyme is an endo-type amylase. The enzyme exhibits higher activity toward soluble starch rather than amylose (55%), amylopectin (41%), dextrin (60%), and glycogen (29%)); Halorubrum xinjiangense [Moshfegh 2013]
- soluble starch + H2O -> alpha-maltose + ?; Sorghum bicolor [Sai Kumar 2009]
- soluble starch + H2O -> D-glucose + maltose (93.3% activity compared to amylose); Paenibacillus sp. SSG-1 [Xu 2018]
- soluble starch + H2O -> D-glucose + maltose + maltotriose + maltotetraose; Bacillus sp. dsh19-1 [Dou 2018]
- soluble starch + H2O -> glucose + maltose + maltotriose; Nocardiopsis sp., Nocardiopsis sp. 7326 [Zhang 2008]
- soluble starch + H2O -> maltooligosaccharides (0.5% soluble starch); Bifidobacterium longum [Lee 2016]
- soluble starch + H2O -> maltooligosaccharides (endolytic activity. Small maltooligosaccharides (D2-D4) are formed more predominantly than larger maltooligosaccharides (D5-D7)); Bacillus subtilis, Bacillus subtilis KCC103 [Nagarajan 2006]
- soluble starch + H2O -> maltose + ? (maximal activity is achieved with horse-radish starch, undetectable activity towards potato starch); Morimus funereus [Dojnov 2008]
- soluble starch + H2O -> maltose + D-glucose (0.5% substrate solution, 66.2% activity compared to amylose); Ruminococcus bromii [Jung 2019]
- soluble starch + H2O -> maltose + maltotriose; Bacillus licheniformis, Bacillus licheniformis AS08E [Roy 2015]
- soluble starch + H2O -> maltose + maltotriose (product: products of amylolytic attack are mixed oligosaccharides including mainly maltose and maltotriose); Lactococcus lactis, Lactococcus lactis IBB500 [Wasko 2010]
- soluble starch + H2O -> maltose + maltotriose (the recombinant enzyme is more active towards linear starchy substrates than branched ones. The hydrolysis products are mainly comprised of maltose and maltotriose); Thermomyces dupontii [Wang 2019]
- soluble starch + H2O best substrate; products: SH3; Exiguobacterium sp. [Emampour 2015]
- soluble wheat starch + H2O -> ? (79% activity compared to soluble potato starch); Tepidimonas fonticaldi [Allala 2019]
- starch + butanol -> butylglucoside + alpha-D-glucose (product: butylglucoside: wild-type ca. 4.5 mg/ml, mutant H222Q ca. 6.5 mg/ml, mutant H222E ca. 3.5 mg/ml, mutant H222D ca. 5.5 mg/mk, identified and analyzed by thin-layer-chromatography and HPLC); Thermotoga maritima MSB8 [Damian-Almazo 2008]
- starch + H2O -> ?; Bacillus subtilis, Geobacillus stearothermophilus, Aspergillus niger, Bacillus licheniformis, Bacillus licheniformis TCRDC-B13, Lysobacter brunescens, Aspergillus awamori, Thermoactinomyces vulgaris, Calvatia gigantea, Paecilomyces sp. (in: Eurotiomycetes), Bacillus licheniformis CUMC305, Weizmannia coagulans, Bacillus sp. (in: Bacteria), Alicyclobacillus acidocaldarius, Alicyclobacillus acidocaldarius 104-1A, Bacillus sp. (in: Bacteria) A-40-2, Alicyclobacillus acidocaldarius Agnano 101, Hyphopichia burtonii, Tenebrio molitor, Homo sapiens, Callosobruchus chinensis, Bacillus amyloliquefaciens, Corallococcus coralloides, Corallococcus coralloides D, Geobacillus stearothermophilus CCM 2183, Kocuria varians, Hordeum vulgare, Bacteria, Bacteria SS71, Aspergillus oryzae, Malus pumila, Bacillus licheniformis NA-14, Tribolium castaneum, Vigna radiata, Pyrococcus woesei, Bacillus licheniformis CICC 10181, Sus scrofa, Aspergillus fumigatus, Alternaria alternata, Alternaria tenuissima, Pyrococcus furiosus, Sulfolobus acidocaldarius, Sulfolobus acidocaldarius DSM 639, Brevibacillus laterosporus, Alcaligenes faecalis, Alcaligenes faecalis SSB170, Euplotes focardii, Moneuplotes crassus, Thermobifida fusca, Pseudoalteromonas haloplanktis, Drosophila melanogaster, Lichtheimia ramosa, Thermus sp., Aureobasidium pullulans, Anoxybacillus flavithermus, Thermomonospora curvata, Eisenia fetida, Parageobacillus caldoxylosilyticus, Streptomyces coelicolor A3, Bacillus sp. KSM-K38, Bacillus sp. YX-1, Sutcliffiella cohnii, Nesterenkonia sp., Chryseobacterium taeanense, Marinobacter sp. EMB8, Bacillus sp. Ferdowsicous, Saccharopolyspora sp. A9, Wangia sp. C52, Pseudomonas sp. K6-28-040, Anoxybacillus beppuensis, Zunongwangia profunda, Rossellomorea aquimaris, Bacillus sp. ALSHL3, Streptomyces sp. D1, Bacillus sp. GM8901, Bacillus sp. TS-23, Bacillus sp. I-3, Bacillus sp. TSCVKK, Bacillus sp. WN 11, Bacillus sp. A-3-15, Chromohalobacter sp. TVSP 101, Bacillus sp. marini, Halobacillus sp. amylus, Aureobasidium pullulans N13d, Bacillus subtilis AX20, Chryseobacterium taeanense TKU001, Bacillus subtilis DM-03, Anoxybacillus beppuensis TSSC-1, Sutcliffiella cohnii US147, Rossellomorea aquimaris VITP4, Halobacillus sp. amylus HM454199, Parageobacillus caldoxylosilyticus TK4, Nesterenkonia sp. F, Streptomyces coelicolor A3 A3(2), Bacillus licheniformis NH1, Streptomyces coelicolor A3 M145, Streptomyces coelicolor A3 ATCC BAA-471, Aspergillus oryzae EMS-18, Pseudoalteromonas sp. 2-3 [Takagi 1971, Bajpai 1989, von Tigerstrom 1987, Bhella 1985, Sakano 1983, Sakano 1982, Kekos 1983, Zenin 1983, Medda 1980, Ingle 1978, Moulin 1978, Buonocore 1976b, Rick 1974, Stiefel 1973, Podoler 1971, Pfueller 1969, Minoda 1968, Welker 1967, Hobbs 1974, Farez-Vidal 1995, Abdel-Naby 1998, Dercova 1991, Adeleye 1990, Sogaard 1993, Sugita 1997]
- starch + H2O -> ?; further papers [Rauscher 1974, Wahlefeld 1974, Street 1974, Hillmann 1974, Patel 2005, Kanwal 2004, Ul-Haq 2007, Jbilou 2008, Kato 2007, Tripathi 2007, Konsoula 2008, Liu 2008b, Yuk 2008, Hou 2008, Pelegrini 2008, Shafique 2010, Brown 1990, Ellen 2009, Manoj Kumar 2013, Sen 2014, Yang 2013, Cipolla 2012, Kashani-Amin 2013, De Oliveira 2016, Gai 2018]
- starch + H2O -> ?; further papers [Homaei 2016, Abdullah 2015, Sanchez 2019]
- starch + H2O -> ? (0.1-2.0% starch solution); Laceyella sacchari, Laceyella sacchari TSI-2 [Shukla 2016]
- starch + H2O -> ? (1% starch solution, alpha-amylase is an endo-hydrolyase, which randomly acts within starch chains producing a mixture of maltooligosaccharides along with maltose and glucose); Laceyella sacchari, Laceyella sacchari TSI-2 [Shukla 2015]
- starch + H2O -> ? (1% w/v starch solution); Bacillus licheniformis, Bacillus licheniformis B4-423 [Wu 2018]
- starch + H2O -> ? (25°C, pH 6.9); Homo sapiens [Ragunath 2008]
- starch + H2O -> ? (50°C, pH 6.0 or 9.0); Tecia solanivora [Valencia-Jimenez 2008b]
- starch + H2O -> ? (at 66.2% of the activity as compared to amylose); Ruminococcus bromii, Ruminococcus bromii ATCC 27255 [Jung 2019]
- starch + H2O -> ? (best substrate, potato starch); Trichoderma pseudokoningii [Abdulaal 2018]
- starch + H2O -> ? (cassava starch; product: mainly glucose and maltose); Thermoactinomyces sp., Thermoactinomyces sp. No. 15 [Obi 1984]
- starch + H2O -> ? (catalyzes the hydrolysis of starch, dextrin, and alpha-cyclodextrin with similar efficiencies); Saccharolobus solfataricus, Saccharolobus solfataricus 2 [Haseltine 1996]
- starch + H2O -> ? (cocyam starch; product: mainly glucose and maltose); Thermoactinomyces sp. [Obi 1984]
- starch + H2O -> ? (corn starch is preferred over wheat starch and sweet-potato starch. Potato starch is a poor substrate); Oryzias latipes [Mizutani 2012]
- starch + H2O -> ? (corn starch; product: after 24 h: 6.1% glucose, 18.0% maltose, 21.0% maltotriose, 1.3% maltotetraose, 1.3% maltopentaose and 1.1% maltohexaose); Alicyclobacillus acidocaldarius, Alicyclobacillus acidocaldarius A-2 [Kanno 1986]
- starch + H2O -> ? (corn starch; product: glucose + maltose + small amounts of maltooligosaccharides ranging from maltotriose to maltoheptaose); Bacillus subtilis, Bacillus subtilis 65 [Hayashida 1988]
- starch + H2O -> ? (corn starch; product: mainly glucose and maltose); Thermoactinomyces sp. [Obi 1984]
- starch + H2O -> ? (digestion of raw potato starch is almost as far as that of corn starch; product: glucose + maltose + small amounts of maltooligosaccharides ranging from maltotriose to maltoheptaose); Bacillus subtilis, Bacillus subtilis 65 [Hayashida 1988]
- starch + H2O -> ? (endo-acting activity); Haloferax mediterranei [Perez-Pomares 2003]
- starch + H2O -> ? (endoglycolytic activity); Musa acuminata [Junior 2006]
- starch + H2O -> ? (hydrolysis of alpha-1,4-glucosidic bonds); Aspergillus flavus, Aspergillus flavus NSH9 [Karim 2018]
- starch + H2O -> ? (inhibition studies using extract of different medicinal plants, pH 6.9; product: absorbance of reaction products are measured at 540 nm); Sus scrofa [Karthic 2008]
- starch + H2O -> ? (insoluble starch); Hordeum vulgare [Juge 1998]
- starch + H2O -> ? (pH 5.5, 55°C); Vigna radiata [Tripathi 2008]
- starch + H2O -> ? (pH 6.5, 37°C); Zabrotes subfasciatus, Acanthoscelides obtectus, Callosobruchus maculatus, Sus scrofa [Pelegrini 2008]

References:
[Takagi 1971] Takagi, T.; Toda, H.; Isemura, T. Bacterial and mold amylases (1971), The Enzymes, 3rd Ed. (Boyer, P. D. , ed. ), 5, 235-271.
[Bajpai 1989] Bajpai, P.; Bajpai, P.K. High-temperature alkaline alpha-amylase from Bacillus licheniformis TCRDC-B13 (1989), Biotechnol. Bioeng., 33, 72-78.
[Hayashida 1988] Hayashida, S.; Teramoto, Y.; Inoue, T. Production and characterization of raw-potato-starch-digesting alpha-amylase from Bacillus subtilis 65 (1988), Appl. Environ. Microbiol., 54, 1516-1522.
[von Tigerstrom 1987] von Tigerstrom, R.G.; Stelmaschuk, S. Purification and partial characterization of an amylase from Lysobacter brunescens (1987), J. Gen. Microbiol., 133, 3437-3443.
[Kanno 1986] Kanno, M. A Bacillus acidocaldarius alpha-amylase that is highly stable to heat under acidic conditions (1986), Agric. Biol. Chem., 50, 23-31.
[Bhella 1985] Bhella, R.S.; Altosaar, I. Purification and some properties of the extracellular alpha-amylase from Aspergillus awamori (1985), Can. J. Microbiol., 31, 149-153.
[Obi 1984] Obi, S.K.C.; Odibo, F.J.C. Some properties of a highly thermostable alpha-amylase from a Thermoactibomyces sp. (1984), Can. J. Microbiol., 30, 780-785.
[Sakano 1983] Sakano, Y.; Fukushima, J.; Kobayashi, T. Hydrolysis of alpha-1,4- and alpha-1,6-glucosidic linkages in trisaccharides by the Thermoactinomyces vulgaris alpha-amylase (1983), Agric. Biol. Chem., 47, 2211-2216.
[Sakano 1982] Sakano, Y.; Hiraiwa, S.i.; Fukushima, J.; Kobayashi, T. Enzymatic properties and action pattern of Thermoactinomyces vulgaris alpha-amylase (1982), Agric. Biol. Chem., 46, 1121-1129.
[Kekos 1983] Kekos, D.; Macris, B.J. Production and characterization of amylase from Calvatia gigantea (1983), Appl. Environ. Microbiol., 45, 935-941.
[Zenin 1983] Zenin, C.T.; Park, Y.K. Purification and characterization of acid alpha-amylase from Paecilomyces sp. (1983), J. Ferment. Technol., 61, 109-112.
[Medda 1980] Medda, S.; Chandra, A.K. New strains of Bacillus licheniformis and Bacillus coagulans producing thermostable alpha-amylase active at alkaline pH (1980), J. Appl. Bacteriol., 48, 47-58.
[Ingle 1978] Ingle, M.B.; Erikson, R.J. Bacterial alpha-amylases (1978), Adv. Appl. Microbiol., 24, 257-278.
[Moulin 1978] Moulin, G.; Glazy, P. Etude de l'alpha amylase de la paroi de Pichia burtonii Boidin (1978), Z. Allg. Mikrobiol., 18, 269-274.
[Buonocore 1976b] Buonocore, V.; Poerio, E.; Silano, V.; Tomasi, M. Physical and catalytic properties of alpha-amylase from Tenebrio molitor L. larvae (1976), Biochem. J., 153, 621-625.
[Rick 1974] Rick, W.; Stegbauer, H.P. alpha-Amylase. Messung der reduzierenden Gruppen (1974), Methods Enzym. Anal. , 3rd Ed. (Bergmeyer, H. U. , ed. ), 1, 919-923.
[Stiefel 1973] Stiefel, D.J.; Keller, P.J. Preparation and some properties of human pancreatic amylase including a comparison with human parotid amylase (1973), Biochim. Biophys. Acta, 302, 345-361.
[Podoler 1971] Podoler, H.; Applebaum, S.W. The alpha-amylase of the beetle Callosobruchus chinensis. Properties (1971), Biochem. J., 121, 321-325.
[Pfueller 1969] Pfueller, S.L.; Elliott, W.H. The extracellular alpha-amylase of Bacillus stearothermophilus (1969), J. Biol. Chem., 244, 48-54.
[Minoda 1968] Minoda, Y.; Koyano, T.; Arai, M.; Yamada, K. Acid-stable alpha-amylase of black aspergilli. Part II. Some general properties (1968), Agric. Biol. Chem., 32, 104-109.
[Welker 1967] Welker, N.E.; Campbell, L.L. Crystallization and properties of alpha-amylase from five strains of Bacillus amyloliquefaciens (1967), Biochemistry, 6, 3681-3689.
[Hobbs 1974] Hobbs, J.R.; Aw, S.E. Messung nach elektrophoretischer Trennung (1974), Methods Enzym. Anal. , 3rd Ed. (Bergmeyer, H. U. , ed. ), 1, 943-949.
[Farez-Vidal 1995] Farez-Vidal, M.E.; Fernandez-Vivas, A.; Gonzales, F.; Arias, J.M. Properties and significance of an alpha-amylase produced by Myxococcus coralloides D (1995), J. Appl. Bacteriol., 78, 14-19.
[Juge 1998] Juge, N.; Svensson, B.; Williamson, G. Secretion, purification, and characterisation of barley alpha-amylase produced by heterologous gene expression in Aspergillus niger (1998), Appl. Microbiol. Biotechnol., 49, 385-392.
[Abdel-Naby 1998] Abdel-Naby, M.A.; Hashem, A.M.; Esawy, M.A.; Abdel-Fattah, A.F. Immobilization of Bacillus subtilis alpha-amylase and characterization of its enzymatic properties (1998), Microbiol. Res., 153, 319-325.
[Dercova 1991] Dercova, K.; Augustin, J.; Krajcova, D. Cell growth and alpha-amylase production characteristics of Bacillus subtilis (1991), Folia Microbiol. (Praha), 37, 17-23.
[Adeleye 1990] Adeleye, A.I. Purification and properties of alpha-amylase from Micrococcus varians (1990), J. Basic Microbiol., 30, 717-722.
[Sogaard 1993] Sogaard, M.; Andersen, J.S.; Roepstorff, R.; Svensson, B. Electrospray mass spectrometry characterization of post-translational modification of barley alpha-amylase 1 produced in yeast (1993), Biotechnology, 11, 1162-1165.
[Sugita 1997] Sugita, H.; Kuruma, A.; Deguchi, Y. Purification and Some Properties of an ?-Amylase from an Anaerobic Bacterium Isolated from Coastal Sediment. (1997), Biosci. Biotechnol. Biochem., 61, 1757-1759.
[Rauscher 1974] Rauscher, E. Messung der Abbauprodukte Maltose und Glucose (1974), Methods Enzym. Anal. , 3rd Ed. (Bergmeyer, H. U. , ed. ), 1, 923-927.
[Wahlefeld 1974] Wahlefeld, A.W. Messung mit gefärbten unlösliche Substraten (1974), Methods Enzym. Anal. , 3rd Ed. (Bergmeyer, H. U. , ed. ), 1, 927-931.
[Street 1974] Street, H.V. Messung des Jod-Stärke-Komplexes (1974), Methods Enzym. Anal. , 3rd Ed. (Bergmeyer, H. U. , ed. ), 1, 931-936.
[Hillmann 1974] Hillmann, G. Messung durch Endpunktbestimmung auf Papier (1974), Methods Enzym. Anal. , 3rd Ed. (Bergmeyer, H. U. , ed. ), 1, 936-943.
[Najafi 2005a] Najafi, M.F.; Kembhavi, A. One step purification and characterization of an extracellular alpha-amylase from marine Vibrio sp. (2005), Enzyme Microb. Technol., 36, 535-539.
[Patel 2005] Patel, A.K.; Nampoothiri, K.M.; Ramachandran, S.; Szakacs, G.; Pandey, A. Partial purification and characterization of alpha-amylase produced by Aspergillus oryzae using spent-brewing grains (2005), Indian J. Biotechnol., 4, 336-341.
[Kanwal 2004] Kanwal, B.; Zia, M.A.; Yasin, M.; Rahman, K.; Sheikh, M.A. Purification and characterization of alpha-amylase from apple (Malus pumila) (2004), Int. J. Agric. Biol., 6, 233-236.
[Ezeji 2006] Ezeji, T.C.; Bahl, H. Purification, characterization, and synergistic action of phytate-resistant alpha-amylase and alpha-glucosidase from Geobacillus thermodenitrificans HRO10 (2006), J. Biotechnol., 125, 27-38.
[Ul-Haq 2007] Ul-Haq, I.; Ashraf, H.; Ali, S.; Qadeer, M.A. Kinetic characterization of extracellular alpha-amylase from a derepressed mutant of Bacillus licheniformis (2007), Appl. Biochem. Biotechnol., 141, 251-264.
[Uma Maheswar Rao 2007] Uma Maheswar Rao, J.L.; Satyanarayana, T. Purification and characterization of a hyperthermostable and high maltogenic alpha-amylase of an extreme thermophile Geobacillus thermoleovorans (2007), Appl. Biochem. Biotechnol., 142, 179-193.
[Nagarajan 2006] Nagarajan, D.R.; Rajagopalan, G.; Krishnan, C. Purification and characterization of a maltooligosaccharide-forming alpha-amylase from a new Bacillus subtilis KCC103 (2006), Appl. Microbiol. Biotechnol., 73, 591-597.
[Jbilou 2008] Jbilou, R.; Amri, H.; Bouayad, N.; Ghailani, N.; Ennabili, A.; Sayah, F. Insecticidal effects of extracts of seven plant species on larval development, alpha-amylase activity and offspring production of Tribolium castaneum (Herbst) (Insecta: Coleoptera: Tenebrionidae) (2008), Biores. Technol., 99, 959-964.
[Takeuchi 2006] Takeuchi, A.; Shimizu-Ibuka, A.; Nishiyama, Y.; Mura, K.; Okada, S.; Tokue, C.; Arai, S. Purification and characterization of an alpha-amylase of Pichia burtonii isolated from the traditional starter "murcha" in Nepal (2006), Biosci. Biotechnol. Biochem., 70, 3019-3024.
[Champreda 2007] Champreda, V.; Kanokratana, P.; Sriprang, R.; Tanapongpipat, S.; Eurwilaichitr, L. Purification, biochemical characterization, and gene cloning of a new extracellular thermotolerant and glucose tolerant maltooligosaccharide-forming alpha-amylase from an endophytic ascomycete Fusicoccum sp. BCC4124 (2007), Biosci. Biotechnol. Biochem., 71, 2010-2020.
[Murakami 2007] Murakami, S.; Nishimoto, H.; Toyama, Y.; Shimamoto, E.; Takenaka, S.; Kaulpiboon, J.; Prousoontorn, M.; Limpaseni, T.; Pongsawasdi, P.; Aoki, K. Purification and characterization of two alkaline, thermotolerant alpha-amylases from Bacillus halodurans 38C-2-1 and expression of the cloned gene in Escherichia coli (2007), Biosci. Biotechnol. Biochem., 71, 2393-2401.
[Kato 2007] Kato, S.; Shimizu-Ibuka, A.; Mura, K.; Takeuchi, A.; Tokue, C.; Arai, S. Molecular cloning and characterization of an alpha-amylase from Pichia burtonii 15-1 (2007), Biosci. Biotechnol. Biochem., 71, 3007-3013.
[Wang 2006] Wang, N.; Zhang, Y.; Wang, Q.; Liu, J.; Wang, H.; Xue, Y.; Ma, Y. Gene cloning and characterization of a novel alpha-amylase from alkaliphilic Alkalimonas amylolytica (2006), Biotechnol. J., 1, 1258-1265.
[Al-Qodah 2006] Al-Qodah, Z. Production and characterization of thermostable alpha-amylase by thermophilic Geobacillus stearothermophilus (2006), Biotechnol. J., 1, 850-857.
[Dojnov 2008] Dojnov, B.; Bozic, N.; Nenadovic, V.; Ivanovic, J.; Vujcic, Z. Purification and properties of midgut alpha-amylase isolated from Morimus funereus (Coleoptera: Cerambycidae) larvae (2008), Comp. Biochem. Physiol. B, 149, 153-160.
[Alikhajeh 2007] Alikhajeh, J.; Khajeh, K.; Naderi-Manesh, M.; Ranjbar, B.; Sajedi, R.H.; Naderi-Manesh, H. Kinetic analysis, structural studies and prediction of pKa values of Bacillus KR-8104 alpha-amylase: The determinants of pH-activity profile (2007), Enzyme Microb. Technol., 41, 337-345.
[Junior 2006] Junior, A.V.; do Nascimento, J.R.; Lajolo, F.M. Molecular cloning and characterization of an alpha-amylase occurring in the pulp of ripening bananas and its expression in Pichia pastoris (2006), J. Agric. Food Chem., 54, 8222-8228.
[Lee 2006a] Lee, S.; Mouri, Y.; Minoda, M.; Oneda, H.; Inouye, K. Comparison of the wild-type alpha-amylase and its variant enzymes in Bacillus amyloliquefaciens in activity and thermal stability, and insights into engineering the thermal stability of Bacillus alpha-amylase (2006), J. Biochem., 139, 1007-1015.
[Lee 2006b] Lee, S.; Oneda, H.; Minoda, M.; Tanaka, A.; Inouye, K. Comparison of starch hydrolysis activity and thermal stability of two Bacillus licheniformis alpha-amylases and insights into engineering alpha-amylase variants active under acidic conditions (2006), J. Biochem., 139, 997-1005.
[Toledo 2007] Toledo, A.L.; Severo, J.B.; Souza, R.R.; Campos, E.S.; Santana, J.C.; Tambourgi, E.B. Purification by expanded bed adsorption and characterization of alpha-amylase FORILASE NTL from A. niger (2007), J. Chromatogr. B, 846, 51-56.
[Babacan 2007] Babacan, S.; Rand, A.G. Characterization of honey amylase (2007), J. Food Sci., 72, C050-C055.
[Wang 2007] Wang, L.; Zhou, Q.; Chen, H.; Chu, Z.; Lu, J.; Zhang, Y.; Yang, S. Efficient solubilization, purification of recombinant extracellular alpha-amylase from Pyrococcus furiosus expressed as inclusion bodies in Escherichia coli (2007), J. Ind. Microbiol. Biotechnol., 34, 187-192.
[Zhang 2008] Zhang, J.W.; Zeng, R.Y. Purification and characterization of a cold-adapted alpha-amylase produced by Nocardiopsis sp. 7326 isolated from Prydz Bay, Antarctic (2008), Mar. Biotechnol., 10, 75-82.
[Tripathi 2007] Tripathi, P.; Lo Leggio, L.; Mansfeld, J.; Ulbrich-Hofmann, R.; Kayastha, A.M. alpha-Amylase from mung beans (Vigna radiata) - correlation of biochemical properties and tertiary structure by homology modelling (2007), Phytochemistry, 68, 1623-1631.
[Yagar 2008] Yagar, H.; Ertan, F.; Balkan, B. Comparison of some properties of free and immobilized alpha-amylase by Aspergillus sclerotiorum in calcium alginate gel beads (2008), Prep. Biochem. Biotechnol., 38, 13-23.
[Lin 2006b] Lin, L.L.; Chen, P.J.; Liu, J.S.; Wang, W.C.; Lo, H.F. Identification of glutamate residues important for catalytic activity or thermostability of a truncated Bacillus sp. strain TS-23 alpha-amylase by site-directed mutagenesis (2006), Protein J., 25, 232-239.
[Konsoula 2008] Konsoula, Z.; Liakopoulou-Kyriakides, M.; Perysinakis, A.; Chira, P.; Afendra, A.; Drainas, C.; Kyriakidis, D.A. Heterologous expression of a hyperthermophilic alpha-amylase in xanthan gum producing Xanthomonas campestris cells (2008), Appl. Biochem. Biotechnol., 149, 99-108.
[Damian-Almazo 2008] Damian-Almazo, J.Y.; Moreno, A.; Lopez-Munguia, A.; Soberon, X.; Gonzalez-Munoz, F.; Saab-Rincon, G. Enhancement of the alcoholytic activity of alpha-amylase AmyA from Thermotoga maritima MSB8 (DSM 3109) by site-directed mutagenesis (2008), Appl. Environ. Microbiol., 74, 5168-5177.
[Wang 2008] Wang, S.; Lu, Z.; Lu, M.; Qin, S.; Liu, H.; Deng, X.; Lin, Q.; Chen, J. Identification of archaeon-producing hyperthermophilic alpha-amylase and characterization of the alpha-amylase (2008), Appl. Microbiol. Biotechnol., 80, 605-614.
[Liu 2008b] Liu, Y.H.; Lu, F.P.; Li, Y.; Wang, J.L.; Gao, C. Acid stabilization of Bacillus licheniformis alpha amylase through introduction of mutations (2008), Appl. Microbiol. Biotechnol., 80, 795-803.
[Sai Kumar 2009] Sai Kumar, R.S.; Singh, S.A.; Rao, A.G. Conformational stability of alpha-amylase from malted sorghum (Sorghum bicolor): reversible unfolding by denaturants (2009), Biochimie, 91, 548-557.
[Tripathi 2008] Tripathi, P.; Hofmann, H.; Kayastha, A.M.; Ulbrich-Hofmann, R. Conformational stability and integrity of alpha-amylase from mung beans: evidence of kinetic intermediate in GdmCl-induced unfolding (2008), Biophys. Chem., 137, 95-99.
[Valencia-Jimenez 2008b] Valencia-Jimenez, A.; Arboleda, J.W.; Lopez Avila, A.; Grossi-de-Sa, M.F. Digestive alpha-amylases from Tecia solanivora larvae (Lepidoptera: Gelechiidae): response to pH, temperature and plant amylase inhibitors (2008), Bull. Entomol. Res., 98, 575-579.
[Karthic 2008] Karthic, K.; Kirthiram, K.S.; Sadasivam, S.; Thayumanavan, B. Identification of alpha amylase inhibitors from Syzygium cumini Linn seeds (2008), Indian J. Exp. Biol., 46, 677-680.
[Yuk 2008] Yuk, J.B.; Choi, S.H.; Lee, T.H.; Jang, M.U.; Park, J.M.; Yi, A.R.; Svensson, B.; Kim, T.J. Effects of calcium ion concentration on starch hydrolysis of barley alpha-amylase isozymes (2008), J. Microbiol. Biotechnol., 18, 730-734.
[Ragunath 2008] Ragunath, C.; Manuel, S.G.; Venkataraman, V.; Sait, H.B.; Kasinathan, C.; Ramasubbu, N. Probing the role of aromatic residues at the secondary saccharide-binding sites of human salivary alpha-amylase in substrate hydrolysis and bacterial binding (2008), J. Mol. Biol., 384, 1232-1248.
[Hou 2008] Hou, W.; Li, Y.; Zhang, Q.; Wei, X.; Peng, A.; Chen, L.; Wei, Y. Triterpene acids isolated from Lagerstroemia speciosa leaves as alpha-glucosidase inhibitors (2008), Phytother. Res., 23, 614-618.
[Pelegrini 2008] Pelegrini, P.B.; Lay, F.T.; Murad, A.M.; Anderson, M.A.; Franco, O.L. Novel insights on the mechanism of action of alpha-amylase inhibitors from the plant defensin family (2008), Proteins, 73, 719-729.
[Galdino 2011] Galdino, A.S.; Silva, R.N.; Lottermann, M.T.; Alvares, A.C.; de Moraes, L.M.; Torres, F.A.; de Freitas, S.M.; Ulhoa, C.J. Biochemical and structural characterization of Amy1: an alpha-amylase from Cryptococcus flavus expressed in Saccharomyces cerevisiae (2011), Enzyme Res., 2011, 157294.
[Chi 2010] Chi, M.C.; Chen, Y.H.; Wu, T.J.; Lo, H.F.; Lin, L.L. Engineering of a truncated alpha-amylase of Bacillus sp. strain TS-23 for the simultaneous improvement of thermal and oxidative stabilities (2010), J. Biosci. Bioeng., 109, 531-538.
[Wasko 2010] Wasko, A.; Polak-Berecka, M.; Targonski, Z. A new protein of alpha-amylase activity from Lactococcus lactis (2010), J. Microbiol. Biotechnol., 20, 1307-1313.
[Shafique 2010] Shafique, S.; Bajwa, R.; Shafique, S. alpha-Amylase production by toxigenic fungi (2010), Nat. Prod. Res., 24, 1449-1456.
[Hostinova 2010] Hostinova, E.; Janecek, S.; Gasperik, J. Gene sequence, bioinformatics and enzymatic characterization of alpha-amylase from Saccharomycopsis fibuligera KZ (2010), Protein J., 29, 355-364.
[Brown 1990] Brown, S.H.; Costantino, H.R.; Kelly, R.M. Characterization of amylolytic enzyme activities associated with the hyperthermophilic archaebacterium Pyrococcus furiosus (1990), Appl. Environ. Microbiol., 56, 1985-1991.
[Dong 1997] Dong, G.; Vieille, C.; Savchenko, A.; Zeikus, J. Cloning, sequencing, and expression of the gene encoding extracellular alpha-amylase from Pyrococcus furiosus and biochemical characterization of the recombinant enzyme (1997), Appl. Environ. Microbiol., 63, 3569-3576.
[Ellen 2009] Ellen, A.F.; Albers, S.V.; Driessen, A.J. Comparative study of the extracellular proteome of Sulfolobus species reveals limited secretion. (2009), Extremophiles, 14, 87-98.
[Haseltine 1996] Haseltine, C.; Rolfsmeier, M.; Blum, P. The glucose effect and regulation of alpha-amylase synthesis in the hyperthermophilic archaeon Sulfolobus solfataricus (1996), J. Bacteriol., 178, 945-950.
[Onodera 2013] Onodera, M.; Yatsunami, R.; Tsukimura, W.; Fukui, T.; Nakasone, K.; Takashina, T.; Nakamura, S. Gene analysis, expression, and characterization of an intracellular alpha-amylase from the extremely halophilic archaeon Haloarcula japonica (2013), Biosci. Biotechnol. Biochem., 77, 281-288.
[Moshfegh 2013] Moshfegh, M.; Shahverdi, A.R.; Zarrini, G.; Faramarzi, M.A. Biochemical characterization of an extracellular polyextremophilic alpha-amylase from the halophilic archaeon Halorubrum xinjiangense (2013), Extremophiles, 17, 677-687.
[Perez-Pomares 2003] Perez-Pomares, F.; Bautista, V.; Ferrer, J.; Pire, C.; Marhuenda-Egea, F.C.; Bonete, M.J. alpha-Amylase activity from the halophilic archaeon Haloferax mediterranei (2003), Extremophiles, 7, 299-306.
[Manoj Kumar 2013] Manoj Kumar, N.; Muthukumaran, C.; Jayaraman, G. Thermostable alpha-amylase enzyme production from Bacillus laterosporus: Statistical optimization, purification and characterization (2013), Biocatal. Agricult. Biotechnol., 2, 38-44.
[Sen 2014] Sen, S.; Dora, T.; Das, P.; Raut, S. Thermostable alpha-amylase enzyme production from hot spring isolates Alcaligenes faecalis SSB17 - statistical optimization (2014), Biocatal. Agricult. Biotechnol., 3, 218-226.
[Yang 2013] Yang, G.; Yang, G.; Aprile, L.; Turturo, V.; Pucciarelli, S.; Pucciarelli, S.; Miceli, C. Characterization and comparative analysis of psychrophilic and mesophilic alpha-amylases from Euplotes species: a contribution to the understanding of enzyme thermal adaptation (2013), Biochem. Biophys. Res. Commun., 438, 715-720.
[Mizutani 2012] Mizutani, K.; Toyoda, M.; Otake, Y.; Yoshioka, S.; Takahashi, N.; Mikami, B. Structural and functional characterization of recombinant medaka fish alpha-amylase expressed in yeast Pichia pastoris (2012), Biochim. Biophys. Acta, 1824, 954-962.
[Cipolla 2012] Cipolla, A.; Delbrassine, F.; Da Lage, J.L.; Feller, G. Temperature adaptations in psychrophilic, mesophilic and thermophilic chloride-dependent alpha-amylases (2012), Biochimie, 94, 1943-1950.
[Kashani-Amin 2013] Kashani-Amin, E.; Larijani, B.; Ebrahim-Habibi, A. Neohesperidin dihydrochalcone: presentation of a small molecule activator of mammalian alpha-amylase as an allosteric effector (2013), FEBS Lett., 587, 652-658.
[De Oliveira 2016] De Oliveira, A.; Silvestre, M.; Garcia, N.; Alves-Prado, H.; Rodrigues, A.; Paz, M.; Fonseca, G.; Leite, R. Production and catalytic properties of amylases from Lichtheimia ramosa and Thermoascus aurantiacus by solid-state fermentation (2016), ScientificWorldJournal, 2016, 7323875 .
[Nithya 2017] Nithya, K.; Muthukumar, C.; Kadaikunnan, S.; Alharbi, N.S.; Khaled, J.M.; Dhanasekaran, D. Purification, characterization, and statistical optimization of a thermostable alpha-amylase from desert actinobacterium Streptomyces fragilis DA7-7 (2017), 3 Biotech, 7, 350 .
[Karim 2018] Karim, K.M.R.; Husaini, A.; Sing, N.N.; Sinang, F.M.; Roslan, H.A.; Hussain, H. Purification of an alpha amylase from Aspergillus flavus NSH9 and molecular characterization of its nucleotide gene sequence (2018), 3 Biotech, 8, 204 .
[Bhanja Dey 2015] Bhanja Dey, T.; Banerjee, R. Purification, biochemical characterization and application of alpha-amylase produced by Aspergillus oryzae IFO-30103 (2015), Biocatal. Agricult. Biotechnol., 4, 83-90 .
[Abdulaal 2018] Abdulaal, W.H. Purification and characterization of alpha-amylase from Trichoderma pseudokoningii (2018), BMC Biochem., 19, 4 .
[Dou 2018] Dou, S.; Chi, N.; Zhou, X.; Zhang, Q.; Pang, F.; Xiu, Z. Molecular cloning, expression, and biochemical characterization of a novel cold-active alpha-amylase from Bacillus sp. dsh19-1 (2018), Extremophiles, 22, 739-749 .
[Gai 2018] Gai, Y.; Chen, J.; Zhang, S.; Zhu, B.; Zhang, D. Property improvement of alpha-amylase from Bacillus stearothermophilus by deletion of amino acid residues arginine 179 and glycine 180 (2018), Food Technol. Biotechnol., 56, 58-64 .
[Wu 2018] Wu, X.; Wang, Y.; Tong, B.; Chen, X.; Chen, J. Purification and biochemical characterization of a thermostable and acid-stable alpha-amylase from Bacillus licheniformis B4-423 (2018), Int. J. Biol. Macromol., 109, 329-337 .
[Du 2018] Du, R.; Song, Q.; Zhang, Q.; Zhao, F.; Kim, R.C.; Zhou, Z.; Han, Y. Purification and characterization of novel thermostable and Ca-independent alpha-amylase produced by Bacillus amyloliquefaciens BH072 (2018), Int. J. Biol. Macromol., 115, 1151-1156 .
[Sudan 2018] Sudan, S.K.; Kumar, N.; Kaur, I.; Sahni, G. Production, purification and characterization of raw starch hydrolyzing thermostable acidic alpha-amylase from hot springs, India (2018), Int. J. Biol. Macromol., 117, 831-839 .
[Wang 2019] Wang, Y.C.; Zhao, N.; Ma, J.W.; Liu, J.; Yan, Q.J.; Jiang, Z.Q. High-level expression of a novel alpha-amylase from Thermomyces dupontii in Pichia pastoris and its application in maltose syrup production (2019), Int. J. Biol. Macromol., 127, 683-692 .
[Jung 2019] Jung, J.H.; An, Y.K.; Son, S.Y.; Jeong, S.Y.; Seo, D.H.; Kim, M.K.; Park, C.S. Characterization of a novel extracellular alpha-amylase from Ruminococcus bromii ATCC 27255 with neopullulanase-like activity (2019), Int. J. Biol. Macromol., 130, 605-614 .
[Allala 2019] Allala, F.; Bouacem, K.; Boucherba, N.; Azzouz, Z.; Mechri, S.; Sahnoun, M.; Benallaoua, S.; Hacene, H.; Jaouadi, B.; Bouanane-Darenfed, A. Purification, biochemical, and molecular characterization of a novel extracellular thermostable and alkaline alpha-amylase from Tepidimonas fonticaldi strain HB23 (2019), Int. J. Biol. Macromol., 132, 558-574 .
[Homaei 2016] Homaei, A.; Ghanbarzadeh, M.; Monsef, F. Biochemical features and kinetic properties of alpha-amylases from marine organisms (2016), Int. J. Biol. Macromol., 83, 306-314 .
[Shukla 2016] Shukla, R.J.; Singh, S.P. Structural and catalytic properties of immobilized alpha-amylase from Laceyella sacchari TSI-2 (2016), Int. J. Biol. Macromol., 85, 208-216 .
[Lee 2016] Lee, H.W.; Jeon, H.Y.; Choi, H.J.; Kim, N.R.; Choung, W.J.; Koo, Y.S.; Ko, D.S.; You, S.; Shim, J.H. Characterization and application of BiLA, a psychrophilic alpha-amylase from Bifidobacterium longum (2016), J. Agric. Food Chem., 64, 2709-2718 .
[Roy 2015] Roy, J.K.; Manhar, A.K.; Nath, D.; Mandal, M.; Mukherjee, A.K. Cloning and extracellular expression of a raw starch digesting alpha-amylase (Blamy-I) and its application in bioethanol production from a non-conventional source of starch (2015), J. Basic Microbiol., 55, 1287-1298 .
[Emampour 2015] Emampour, M.; Noghabi, K.; Zahiri, H. Molecular cloning and biochemical characterization of a novel cold-adapted alpha-amylase with multiple extremozyme characteristics (2015), J. Mol. Catal. B, 111, 79-86 .
[Yang 2016] Yang, J.; Li, L.; Xiao, Y.; Li, J.; Long, L.; Wang, F.; Zhang, S. Identification and thermoadaptation engineering of thermostability conferring residue of deep sea bacterial alpha-amylase AMY121 (2016), J. Mol. Catal. B, 126, 56-63 .
[Abdullah 2015] Abdullah, R.; Ikram-Ul-Ha, I. Purification and characterisation of alpha-amylase produced by mutant strain of Aspergillus oryzae EMS-18 (2015), Nat. Prod. Res., 29, 710-716 .
[Shukla 2015] Shukla, R.; Singh, S. Characteristics and thermodynamics of alpha-amylase from thermophilic actinobacterium, Laceyella sacchari TSI-2 (2015), Process Biochem., 50, 2128-2136 .
[Xu 2018] Xu, Q.; Cao, Y.; Li, X.; Liu, L.; Qin, S.; Wang, Y.; Cao, Y.; Xu, H.; Qiao, D. Purification and characterization of a novel intracellular alpha-amylase with a wide variety of substrates hydrolysis and transglycosylation activity from Paenibacillus sp. SSG-1 (2018), Protein Expr. Purif., 144, 62-70 .
[Sanchez 2019] Sanchez, A.C.; Ravanal, M.C.; Andrews, B.A.; Asenjo, J.A. Heterologous expression and biochemical characterization of a novel cold-active alpha-amylase from the Antarctic bacteria Pseudoalteromonas sp. 2-3 (2019), Protein Expr. Purif., 155, 78-85 .
[Liao 2019] Liao, S.M.; Liang, G.; Zhu, J.; Lu, B.; Peng, L.X.; Wang, Q.Y.; Wei, Y.T.; Zhou, G.P.; Huang, R.B. Influence of calcium ions on the thermal characteristics of alpha-amylase from thermophilic Anoxybacillus sp. GXS-BL (2019), Protein Pept. Lett., 26, 148-157 .
[Adejuwon 2011] Adejuwon, A.O. Nutritional factors affecting the production of alpha-amylase in Lasiodiplodia theobromae Pat. (2011), Biotechnol. Bioinf. Bioeng., 1, 131-135 .
[Adejuvon 2018] Adejuvon, A.; Tsygankova, V.A.; Alonge, A. Effect of cultivation conditions on activity of alpha-amylase from a tropical strain Aspergillus flavus Link (2018), J. Microbiol. Biotechnol. Food Sci., 7, 571-575 .